preQ0 biosynthesis

Organisms with evidence: Drosophila melanogaster, Homo sapiens, Escherichia coli str. K-12 substr. MG1655, Bacillus subtilis subsp. subtilis str. 168, Solanum lycopersicum, Arabidopsis thaliana
Source: MetaCyc

Identifier: PWY-6703
Synonyms: deazapurine biosynthesis,7-cyano-7-deazaguanine biosynthesis,7-cyano-7-carbaguanine biosynthesis
Pathway class: Secondary Metabolite Biosynthesis
Linked pathways: preQ0 -> queuosine biosynthesis I (de novo)
Expected taxonomic range: Bacteria

Reaction steps:
1. GTP + H2O => H+ + formate + 7,8-dihydroneopterin 3'-triphosphate (EC 3.5.4.16; GTP-CYCLOHYDRO-I-RXN)
   enzyme: GTP cyclohydrolase [Drosophila melanogaster], encoded by pu (CG9441); inhibited by Ca2+, Mn2+, Mg2+
   enzyme: GTP cyclohydrolase, gene not recorded (protein GTP cyclohydrolase I subunit)
   enzyme: GTP cyclohydrolase [Homo sapiens], encoded by GCH1 (P30793)
   enzyme: GTP cyclohydrolase, gene not recorded (protein GTP cyclohydrolase I subunit); inhibited by GTP (allosteric)
   enzyme: GTP cyclohydrolase I [Escherichia coli], encoded by folE (b2153); cofactors: Zn2+; activated by K+; inhibited by a tetrahydrobiopterin (allosteric), guanosine tetraphosphate (competitive), ADP (competitive), dTTP (competitive), UTP (competitive), phosphate (uncompetitive), dGTP (competitive), GDP (competitive), ATP (competitive); located in cytosol
   enzyme: GTP cyclohydrolase [Bacillus subtilis], encoded by folEA (BSU22780); located in cytosol
   enzyme: GTP cyclohydrolase I [Solanum lycopersicum], encoded by AY069920
   enzyme: GTP cyclohydrolase I [Arabidopsis thaliana], encoded by AF489530
2. 7,8-dihydroneopterin 3'-triphosphate + H2O => 6-carboxy-5,6,7,8-tetrahydropterin + acetaldehyde + triphosphate + H+ (EC 4.1.2.50; RXN0-5507)
   enzyme: 6-carboxy-5,6,7,8-tetrahydropterin synthase [Bacillus subtilis], encoded by queD (BSU13730)
   enzyme: 6-carboxy-5,6,7,8-tetrahydropterin synthase [Escherichia coli], encoded by queD (b2765); located in cytosol
3. H+ + 6-carboxy-5,6,7,8-tetrahydropterin => 7-carboxy-7-deazaguanine + ammonium (EC 4.3.99.3; RXN0-6575)
   enzyme: 7-carboxy-7-deazaguanine synthase [Bacillus subtilis], encoded by queE (BSU13740); cofactors: a [4Fe-4S] iron-sulfur cluster
4. 7-carboxy-7-deazaguanine + ammonium + ATP => H+ + preQ0 + ADP + phosphate + H2O (EC 6.3.4.20; RXN-12093)
   enzyme: 7-cyano-7-deazaguanine synthase [Bacillus subtilis], encoded by queC (BSU13720); cofactors: Zn2+
   enzyme: 7-cyano-7-deazaguanine synthase [Escherichia coli], encoded by queC (b0444)

Genes (9): pu, GCH1, folE, folEA, AY069920, AF489530, queD, queE, queC
